MNXR169102: reaction in the MetaNetX namespace

Reaction: H(+) + N(6)-(dimethylallyl)adenosine 5'-diphosphate + O2 + NADPH = 9-ribosyl-trans-zeatin 5'-diphosphate + NADP(+) + H2O
Mass and charge balanced.
Compounds:
- H(+) (MNXM1; mnx:PROTON), H, charge 1, SMILES [H+]
- N(6)-(dimethylallyl)adenosine 5'-diphosphate (MNXM2845; chebi:73533), C15H20N5O10P2, charge -3, SMILES CC(C)=CCNC1=NC=NC2=C1N=CN2[C@@H]1O[C@H](COP(=O)([O-])OP(=O)([O-])[O-])[C@@H](O)[C@H]1O
- O2 (MNXM735438; chebi:15379), O2, charge 0, SMILES O=O
- NADPH (MNXM738702; chebi:57783), C21H26N7O17P3, charge -4, SMILES NC(=O)C1=CN([C@@H]2O[C@H](COP(=O)([O-])OP(=O)([O-])OC[C@H]3O[C@@H](N4C=NC5=C4N=CN=C5N)[C@H](OP(=O)([O-])[O-])[C@@H]3O)[C@@H](O)[C@H]2O)C=CC1
- 9-ribosyl-trans-zeatin 5'-diphosphate (MNXM3721; chebi:87950), C15H20N5O11P2, charge -3, SMILES C/C(=C\CNC1=NC=NC2=C1N=CN2[C@@H]1O[C@H](COP(=O)([O-])OP(=O)([O-])[O-])[C@@H](O)[C@H]1O)CO
- NADP(+) (MNXM5; chebi:58349), C21H25N7O17P3, charge -3, SMILES NC(=O)C1=CC=C[N+]([C@@H]2O[C@H](COP(=O)([O-])OP(=O)([O-])OC[C@H]3O[C@@H](N4C=NC5=C4N=CN=C5N)[C@H](OP(=O)([O-])[O-])[C@@H]3O)[C@@H](O)[C@H]2O)=C1
- H2O (WATER; mnx:WATER), H2O, charge 0, SMILES [H]O[H]

The same reaction in each source database:
- Rhea 47816: N(6)-(dimethylallyl)adenosine 5'-diphosphate + NADPH + O2 + H(+) = 9-ribosyl-trans-zeatin 5'-diphosphate + NADP(+) + H2O
